# YtrA regulon

Organism: Leuconostoc mesenteroides subsp. mesenteroides ATCC 8293
Source: RegPrecise 3
Regulator type: Transcription factor
Regulation mode: repressor
Size: 5 genes in 1 operons
Method: comparative genomics reconstruction; positions are relative to the first gene's start codon

Regulated operons:
Operon ytrA-ytrB-LEUM_0052-ytrB-OEOE_1804
  Site: GTGTACTGTGTATTATAGTACAC at -123 (score 6.6)
  ytrA (LEUM_0050): Predicted transcriptional regulator, GntR family
  ytrB (LEUM_0051): Predicted ABC transporter, ATP-binding protein
  LEUM_0052: Hypothetical protein
  ytrB (LEUM_0053): Predicted ABC transporter, ATP-binding protein
  OEOE_1804 (LEUM_0054): Predicted ABC transporter, permease protein

Biological process: Hypothetical ABC transporter
Regulator family: GntR/Others
Regulator locus tag: LEUM_0050
Regulog: YtrA - Lactobacillaceae
